Reaction: Cytoplasmic O antigen group O:8 partial repeat unit (2) on undecaprenyl diphosphate carrier (MNXM1094345) + dTDP-beta-L-rhamnose (MNXM1106112) = Cytoplasmic O antigen group O:8 partial repeat unit (3) on undecaprenyl diphosphate carrier (MNXM1094348) + dTDP (MNXM152)
Not balanced or not checked.

The same reaction in each source database:
- BiGG: DTDP C10H13N2O11P2 + Cytoplasmic O antigen group O:8 partial repeat unit (3) on undecaprenyl diphosphate carrier = DTDP-L-rhamnose + Cytoplasmic O antigen group O:8 partial repeat unit (2) on undecaprenyl diphosphate carrier

Names: Rhamnosyltransferase man(b1-2)rmn

Source identifiers: BiGG GTRMAN12RMN
MetaNetX MNXR157975
